ABL1-PREX2 complex
Homo sapiens, CORUM

The tyrosine kinase ABL1 was found to interact with PREX2, a protein involved in cytoskeleton regulation (PMID: 34508625).

Functions: regulation of cytoskeleton organization; protein tyrosine kinase binding
Disease: ABL1 is involved in T-cell acute lymphoblastic leukemia (T-ALL) (PMID: 34508625).
Drugs: The ABL1-specific inhibitor Nilotinib significantly reduced the leukemia cell migration of Jurkat and L1210 cells induced by CXCL12 in vitro and infiltration into spleen in vivo, indicating the possible application of Nilotinib in T-ALL treatment (PMID: 34508625).
Cell line: Jurkat cells, L1210 cells
Purification: coimmunoprecipitation; western blot; Identification by mass spectrometry
Reference: PMID 34508625

Subunits (2):
- ABL1 (ABL proto-oncogene 1, non-receptor tyrosine kinase): Tyrosine-protein kinase ABL1
- PREX2 (phosphatidylinositol-3,4,5-trisphosphate dependent Rac exchange factor 2): Phosphatidylinositol 3,4,5-trisphosphate-dependent Rac exchanger 2 protein
